2-(4-toluidino)-6-naphthalenesulfonic acid
Mus musculus, Comparative Toxicogenomics Database, MeSH C009497

2-(4-toluidino)-6-naphthalenesulfonic acid binds to protein:
- Gstm1, Gstm3 (PMID 7725348)
